Reaction: PMF [side 1] + ATP [side 2] + ADP [side 1] + phosphate [side 1] = PMF [side 2] + ATP [side 1] + ADP [side 2] + phosphate [side 2]
Mass and charge balanced. Transport between compartments.
Compounds:
- PMF (MNXM01; mnx:PMF), H, charge 1, SMILES [H+]
- ATP (MNXM3; chebi:30616), C10H12N5O13P3, charge -4, SMILES NC1=NC=NC2=C1N=CN2[C@@H]1O[C@H](COP(=O)([O-])OP(=O)([O-])OP(=O)([O-])[O-])[C@@H](O)[C@H]1O
- ADP (MNXM40333; chebi:456216), C10H12N5O10P2, charge -3, SMILES NC1=NC=NC2=C1N=CN2[C@@H]1O[C@H](COP(=O)([O-])OP(=O)([O-])[O-])[C@@H](O)[C@H]1O
- phosphate (MNXM9; chebi:43474), HO4P, charge -2, SMILES [H]OP(=O)([O-])[O-]

The same reaction in each source database:
- ModelSEED: ATP [outside] + ADP [inside] + Phosphate [inside] + H+ [inside] = ATP [inside] + ADP [outside] + Phosphate [outside] + H+ [outside]

Names: ADP,ATP carrier protein 1; AAC1

Source identifiers: ModelSEED rxn12852
MetaNetX MNXR137162
